1-(3,4-dihydro-6,7-dimethoxy-2(1H)-isoquinolinyl)-3,3-dimethyl-2-((4-pyridinylmethyl)amino)-1-butanone
Danio rerio, Comparative Toxicogenomics Database, MeSH C572065

1-(3,4-dihydro-6,7-dimethoxy-2(1H)-isoquinolinyl)-3,3-dimethyl-2-((4-pyridinylmethyl)amino)-1-butanone results in decreased expression of mRNA:
- aanat2 (PMID 30269372)

Interactions in context:
- 1-(3,4-dihydro-6,7-dimethoxy-2(1H)-isoquinolinyl)-3,3-dimethyl-2-((4-pyridinylmethyl)amino)-1-butanone inhibits the reaction [fluorene-9-bisphenol results in increased expression of AANAT2 mRNA] (PMID 30269372)
